Regulon: LgoR regulon
Species: Bacteroides vulgatus ATCC 8482
Database: RegPrecise 3
Biological process: L-galactose utilization
Effector: L-galactose
Regulator family: LacI
Regulator locus tag: BVU_0845
Regulog: LgoR - Bacteroidaceae
Regulator type: Transcription factor
Regulation mode: repressor
Size: 6 genes in 2 operons
Method: comparative genomics reconstruction; positions are relative to the first gene's start codon

Regulated operons:
- GH43-GH28. Site: TACGCAAAGGTTTACGTG at -306 (score 5.9). Genes: GH43 (BVU_0122): Glycosyl hydrolase family 43; GH28 (BVU_0121): Endopygalactorunase, Glycosyl hydrolase family 28.
- lgoD-lgoL-lgoP-lgaD. Site: TACGCAAAGGTTTACGTA at -102 (score 6.3). Genes: lgoD (BVU_0219): L-galactose dehydrogenase (EC 1.1.1.316), NAD-dependent; lgoL (BVU_0220): L-galactono-1,5-lactone lactonase; lgoP (BVU_0221): Predicted L-galactose permease, FucP family; lgaD (BVU_0222): L-galactonate dehydrogenase.
